Tcf7: innate immunity interactions
Curated in InnateDB. Organism: Mus musculus.

- Foxo1 physically associates with Tcf7 gene (physical association; Tcf7 DNA). chromatin immunoprecipitation assay, effector T cell, spleen, PMID 23932570